Glycan (cpd11675) in ModelSEED biochemistry

formula C18H32O16, charge 0, mass 504.0

Synonyms: Polyglycose; Polysaccharide

KEGG C00420

Formed in:
- H2O + Feruloyl-polysaccharide <=> Ferulate + Glycan (rxn07229, EC 3.1.1.73)
- UDP-N-acetylglucosamine + N-Acetyl-D-glucosaminyldiphosphodolichol <=> UDP + Glycan (rxn31485)
Consumed in:
- GDP-mannose + Glycan <=> GDP + (GlcNAc)2(Man)1(PP-Dol)1 (rxn31487)